Pathway: pyridoxal 5'-phosphate salvage
Organism: Ehrlichia ruminantium (strain Welgevonden)

Class: Cofactor metabolism

Sub-pathway: pyridoxal 5'-phosphate from pyridoxamine 5'-phosphate
Step 1 of 1: Pyridoxine/pyridoxamine 5'-phosphate oxidase, gene pdxH (Erum1850), UniProt Q5HBZ2, EC 1.4.3.5
  pyridoxamine 5'-phosphate + O2 + H2O = pyridoxal 5'-phosphate + H2O2 + NH4(+) [RHEA:15817]
  pyridoxine 5'-phosphate + O2 = pyridoxal 5'-phosphate + H2O2 [RHEA:15149]
  Cofactors: FMN
  Function: Catalyzes the oxidation of either pyridoxine 5'-phosphate (PNP) or pyridoxamine 5'-phosphate (PMP) into pyridoxal 5'-phosphate (PLP).
  Evidence for the pathway: by sequence model

Sub-pathway: pyridoxal 5'-phosphate from pyridoxine 5'-phosphate
Step 1 of 1: Pyridoxine/pyridoxamine 5'-phosphate oxidase, gene pdxH (Erum1850), UniProt Q5HBZ2, EC 1.4.3.5
  pyridoxamine 5'-phosphate + O2 + H2O = pyridoxal 5'-phosphate + H2O2 + NH4(+) [RHEA:15817]
  pyridoxine 5'-phosphate + O2 = pyridoxal 5'-phosphate + H2O2 [RHEA:15149]
  Cofactors: FMN
  Evidence for the pathway: by sequence model
